Curated chemical-gene interactions, Comparative Toxicogenomics Database
Organism: organism not stated

The compound results in increased expression of protein:
- BAX, DDIT3 (PMID 27748814)
- BIRC5 (PMID 12609713)

The compound results in increased activity of protein:
- CASP12 (PMID 12609713)
- CASP3 (PMID 10899114)

The compound results in increased cleavage of protein:
- CASP3, CASP9 (PMID 27748814)

The compound results in increased phosphorylation of protein:
- EIF2S1, MAPK8 (PMID 27748814)

Interactions in context:
- the compound inhibits the reaction [AGT protein modified form results in increased chemical synthesis of Reactive Oxygen Species] (PMID 16894058)
- NGF protein inhibits the reaction [the compound results in decreased expression of AKT1 protein modified form] (PMID 16338971)
- the compound promotes the reaction [[Sorbitol co-treated with Arachidonic Acid] results in increased activity of ALOX5 protein] (PMID 11698504)
- salubrinal inhibits the reaction [the compound results in increased expression of BAX protein] (PMID 27748814)
- Ursodeoxycholic Acid inhibits the reaction [the compound results in increased expression of BIRC5 protein] (PMID 12609713)
- NGF protein inhibits the reaction [the compound results in increased cleavage of CASP12 protein alternative form] (PMID 16338971)
- Ursodeoxycholic Acid inhibits the reaction [the compound results in increased activity of CASP12 protein] (PMID 12609713)
- NGF protein inhibits the reaction [the compound results in increased cleavage of CASP3 protein] (PMID 16338971)
- salubrinal inhibits the reaction [the compound results in increased cleavage of CASP3 protein] (PMID 27748814)
- salubrinal inhibits the reaction [the compound results in increased cleavage of CASP9 protein] (PMID 27748814)
- salubrinal inhibits the reaction [the compound results in increased expression of DDIT3 protein] (PMID 27748814)
- salubrinal inhibits the reaction [the compound results in increased phosphorylation of EIF2S1 protein] (PMID 27748814)
- salubrinal inhibits the reaction [the compound results in increased phosphorylation of MAPK8 protein] (PMID 27748814)
- the compound inhibits the reaction [Capsaicin results in increased activity of TRPV1 protein] (PMID 18826653)

Effects on cell and tissue processes:
- the compound results in increased apoptotic process, in Hepatocytes, Cell Line, Tumor (PMID 12609713)
- Ursodeoxycholic Acid inhibits the reaction [the compound results in increased apoptotic process], in Hepatocytes, Cell Line, Tumor (PMID 12609713)
- the compound results in increased leukotriene biosynthetic process (PMID 10779545)
- the compound results in increased negative regulation of ATPase-coupled calcium transmembrane transporter activity (PMID 32717242)

Compound: Thapsigargin (MeSH D019284)
